Organism: Homo sapiens

Steps:

Step 1: Leader sequence variants of OTC aren't targeted to the mitochondria
Failed reaction: it does not take place, and no products form. Normal inputs: leader sequence variants of OTC
Location: cytosol
OTC M1L, R26P and R26Q carry mutations in the N-terminal leader sequence that targets the protein to the mitochondria and is cleaved off in the mature mitochondrial protein (Grompe et al, 1989; Kim et al, 2006; Yamaguchi et al, 2006; Horwich et al, 1984; Horwich et al, 1987; Wiedemann and Pfanner, 2017). These mutations are associated with markedly decreased mRNA levels and are effectively null variants (Grompe et al, 1989).
Where:
  leader sequence variants of OTC = any of OTC precursor M1L, OTC precursor R26P, OTC precursor R26Q
Evidence (PubMed): 2474822, 28301740, 17041896, 3624306, 6372096, 16786505

Participating genes (1): OTC

Pathway: OTC leader sequence variants cause OTC deficiency
Reactome R-HSA-9956551

Parent pathway: OTC variants cause OTC deficiency

Ornithine transcarbamylase is a mitochondrially localized protein that is encoded by a nuclear gene and translated on free ribosomes in the cytosol (Horwich et al, 1984; Horwich et al, 1987). Targeting to the mitochondria depends on a 33 amino acid leader sequence at the N-terminus of the newly synthesized protein that is cleaved during transit through the mitochondrial membranes (Horwich et al, 1984; Horwich et al, 1987; Wiedemann and Pfanner, 2017). Mutations in the N-terminal leader sequence destabilize the mRNA, decrease overall protein levels and interfere with correct localization and function (Horwich et al, 1984; Horwich et al, 1987; Wiedemann and Pfanner, 2017).
Evidence (PubMed): 28301740, 3624306, 6372096